dehydroabietic acid biosynthesis (MetaCyc pathway; reactions matched in BKMS-react)

1. geranylgeranyl diphosphate = (+)-copalyl diphosphate
   enzyme: copalyl diphosphate synthase (EC 5.5.1.12); ent-copalyl diphosphate synthase (EC 5.5.1.13) [Arabidopsis thaliana GA1]; syn-copalyl-diphosphate synthase (EC 5.5.1.14)
   note: subsequently R05092; natural substrates
   ids: KEGG R02068,R06298,R06312; MetaCyc 5.5.1.13-RXN,RXN-4861,RXN-8528; BRENDA BR40507,BR44349,BS386478
2. abieta-7,13-diene + oxidized electron carrier = abieta-8,11,13-triene + reduced two electron carrier
   enzyme: no enzyme assigned
   note: natural substrates, generic
   ids: MetaCyc RXN-8530
3. H+ + abieta-8,11,13-triene + NADPH + dioxygen = dehydroabietadienol + NADP+ + H2O
   enzyme:  (EC 1.14.13)
   note: natural substrates
   ids: MetaCyc RXN-8531
4. dehydroabietadienol + reduced [NADPH-hemoprotein reductase] + dioxygen = dehydroabietadiene-diol + oxidized [NADPH-hemoprotein reductase] + H2O
   enzyme: no enzyme assigned
   note: natural substrates, generic, protein
   ids: MetaCyc RXN-8532
5. dehydroabietadienal + reduced [NADPH-hemoprotein reductase] + dioxygen = dehydroabietate + oxidized [NADPH-hemoprotein reductase] + H2O + H+
   enzyme: no enzyme assigned
   note: natural substrates, generic, protein
   ids: MetaCyc RXN-8534
6. (+)-copalyl diphosphate = abieta-7,13-diene + diphosphate
   enzyme: abieta-7,13-diene synthase (EC 4.2.3.18)
   note: natural substrates
   ids: KEGG R06301; MetaCyc 4.2.3.18-RXN; BRENDA BR49933
7. dehydroabietadiene-diol = dehydroabietadienal + H2O
   enzyme: no enzyme assigned
   note: natural substrates
   ids: MetaCyc RXN-8533
Gene names in square brackets are Swiss-Prot proteins with that EC number.